One subsystem of Genome-scale metabolic model of Staphylococcus epidermidis ATCC 12228 (BioModels MODEL2012220002), a genome-scale metabolic model of Staphylococcus epidermidis ATCC 12228: 61 reactions and 80 genes.

- ATP [cytosol] + H2O [cytosol] + L-alanine-D-glutamate-meso-2,6-diaminoheptanedioate [periplasm] → L-alanine-D-glutamate-meso-2,6-diaminoheptanedioate [cytosol] + ADP [cytosol] + H+ [cytosol] + Phosphate [cytosol]. Tripeptide (LalaDgluMdap) transport via ABC system (periplasm), encoded by NP_763764.1 and NP_764235.1 and NP_764238.1. MetaNetX MNXR94970, MNXR68200.
- ATP [cytosol] + H2O [cytosol] + L-alanine-D-glutamate-meso-2,6-diaminoheptanedioate-D-alanine [periplasm] → L-alanine-D-glutamate-meso-2,6-diaminoheptanedioate-D-alanine [cytosol] + ADP [cytosol] + H+ [cytosol] + Phosphate [cytosol]. Tetrapeptide (LalaDgluMdapDala) transport via ABC system (periplasm), encoded by NP_763764.1 and NP_764235.1 and NP_764238.1. MetaNetX MNXR95050, MNXR68218.
- ATP [cytosol] + H2O [cytosol] + D-Alanyl-D-alanine [periplasm] → ADP [cytosol] + D-Alanyl-D-alanine [cytosol] + H+ [cytosol] + Phosphate [cytosol]. D-alanyl-D-alanine (DalaDala) transport via ABC system (periplasm), encoded by NP_764615.1 or NP_764618.1 or (NP_763764.1 and NP_763765.1) or (NP_764615.1 and NP_764618.1) or (NP_763764.1 and NP_764615.1 and NP_764618.1). MetaNetX MNXR95677, MNXR613.
- ATP [cytosol] + H2O [cytosol] + L-Arabinose [extracellular space] → ADP [cytosol] + L-Arabinose [cytosol] + H+ [cytosol] + Phosphate [cytosol]. L-arabinose transport via ABC system (EC 3.6.3.17), encoded by NP_764660.1 and NP_764662.1. Rhea 30007, 30008; MetaNetX MNXR95935, MNXR774.
- ATP [cytosol] + H2O [cytosol] + L-Arginine [extracellular space] → ADP [cytosol] + L-Arginine [cytosol] + H+ [cytosol] + Phosphate [cytosol]. L-arginine transport via ABC system (EC 3.6.3.21), encoded by NP_765494.1 or NP_765580.1. Rhea 29879, 29880; MetaNetX MNXR95952, MNXR785.
- ATP [cytosol] + H2O [cytosol] + L-Arginine [periplasm] → ADP [cytosol] + L-Arginine [cytosol] + H+ [cytosol] + Phosphate [cytosol]. L-arginine transport via ABC system (periplasm) (EC 3.6.3.21), encoded by NP_764627.1 or NP_765580.1 or NP_765810.1. Rhea 29879, 29880; MetaNetX MNXR95952, MNXR785.
- ATP [cytosol] + H2O [cytosol] + Cys-Gly [periplasm] → ADP [cytosol] + Cys-Gly [cytosol] + H+ [cytosol] + Phosphate [cytosol]. L-Cysteinylglycine (Cys-Gly) transport via ABC system (periplasm), encoded by NP_763764.1 and NP_763765.1. MetaNetX MNXR96656, MNXR1130.
- ATP [cytosol] + H2O [cytosol] + Choline [extracellular space] → ADP [cytosol] + Choline [cytosol] + H+ [cytosol] + Phosphate [cytosol]. Choline transport via ABC system, encoded by NP_764627.1 or NP_765580.1 or (NP_764057.1 and NP_764058.1) or (NP_765580.1 and NP_765809.1) or (NP_763779.1 and NP_763780.1 and NP_765572.1 and NP_765573.1). Rhea 38715, 38716; MetaNetX MNXR96691, MNXR1145.
- ATP [cytosol] + H2O [cytosol] + Choline [periplasm] → ADP [cytosol] + Choline [cytosol] + H+ [cytosol] + Phosphate [cytosol]. Choline transport via ABC system (periplasm), encoded by NP_764627.1 or NP_765808.1 or (NP_764627.1 and NP_765808.1). Rhea 38715, 38716; MetaNetX MNXR96691, MNXR1145.
- ATP [cytosol] + H2O [cytosol] + Co2+ [extracellular space] → ADP [cytosol] + Co2+ [cytosol] + H+ [cytosol] + Phosphate [cytosol]. Cobalt transport via ABC system, encoded by NP_765203.1 or (NP_764328.1 and NP_764329.1) or (NP_765348.1 and NP_765349.1 and NP_765350.1). Rhea 32779, 32780; MetaNetX MNXR96862, MNXR82019.
- ATP [cytosol] + H2O [cytosol] + L-Carnitine [extracellular space] → ADP [cytosol] + L-Carnitine [cytosol] + H+ [cytosol] + Phosphate [cytosol]. L-carnitine transport via ABC system, encoded by (NP_764057.1 and NP_764058.1) or (NP_765580.1 and NP_765809.1) or (NP_763779.1 and NP_763780.1 and NP_765572.1 and NP_765573.1). Rhea 38719, 38720; MetaNetX MNXR96905, MNXR68589.
- ATP [cytosol] + H2O [cytosol] + Chromate [periplasm] → ADP [cytosol] + H+ [cytosol] + Phosphate [cytosol] + Chromate [cytosol]. Chromate transport via ABC system (periplasm), encoded by NP_763984.1. MetaNetX MNXR96912, MNXR82055.
- ATP [cytosol] + L-Cysteine [cytosol] + H2O [cytosol] → ADP [cytosol] + H+ [cytosol] + Phosphate [cytosol] + L-Cysteine [periplasm]. L-cysteine export via ABC system (cytoplasm to periplasm) (EC 3.6.3.21), encoded by NP_764011.1 or (NP_764010.1 and NP_764011.1). Rhea 29783, 29784; MetaNetX MNXR97026, MNXR1366.
- ATP [cytosol] + H2O [cytosol] + Cys-Gly [extracellular space] → ADP [cytosol] + Cys-Gly [cytosol] + H+ [cytosol] + Phosphate [cytosol]. Dipeptide transport via ABC system  cgly, encoded by NP_764235.1 and NP_764236.1 and NP_764237.1 and NP_764239.1. MetaNetX MNXR96656.
- ATP [cytosol] + H2O [cytosol] + D-Glucose [periplasm] → ADP [cytosol] + D-Glucose [cytosol] + H+ [cytosol] + Phosphate [cytosol]. D-glucose transport via ABC system (periplasm) (EC 3.6.3.17), encoded by NP_763984.1. MetaNetX MNXR100236, MNXR2686.
- ATP [cytosol] + H2O [cytosol] + L-Glutamine [extracellular space] → ADP [cytosol] + L-Glutamine [cytosol] + H+ [cytosol] + Phosphate [cytosol]. L-glutamine transport via ABC system (EC 3.6.3.21), encoded by NP_763649.1 or NP_765810.1. Rhea 29895, 29896; MetaNetX MNXR100258, MNXR2704.
- ATP [cytosol] + H2O [cytosol] + L-Glutamate [extracellular space] → ADP [cytosol] + L-Glutamate [cytosol] + H+ [cytosol] + Phosphate [cytosol]. L-glutamate transport via ABC system (EC 3.6.3.21), encoded by NP_765095.1 and NP_765096.1. Rhea 29035, 29036; MetaNetX MNXR100299, MNXR39726.
- ATP [cytosol] + H2O [cytosol] + L-Glutamate [periplasm] → ADP [cytosol] + L-Glutamate [cytosol] + H+ [cytosol] + Phosphate [cytosol]. L-glutamate transport via ABC system (periplasm) (EC 3.6.3.21), encoded by NP_765810.1. Rhea 29035, 29036; MetaNetX MNXR100299, MNXR39726.
- ATP [cytosol] + H2O [cytosol] + Glycine [periplasm] → ADP [cytosol] + Glycine [cytosol] + H+ [cytosol] + Phosphate [cytosol]. Glycine transport via ABC system, encoded by NP_765810.1. MetaNetX MNXR100367, MNXR2777.
- ATP [cytosol] + H2O [cytosol] + Glycine betaine [extracellular space] → ADP [cytosol] + Glycine betaine [cytosol] + H+ [cytosol] + Phosphate [cytosol]. Glycine betaine transport via ABC system, encoded by NP_764627.1 or NP_765580.1 or (NP_764057.1 and NP_764058.1) or (NP_765580.1 and NP_765809.1) or (NP_763779.1 and NP_763780.1 and NP_765572.1 and NP_765573.1). Rhea 32783, 32784; MetaNetX MNXR100314, MNXR2744.
- ATP [cytosol] + H2O [cytosol] + Glycerol 3-phosphate [extracellular space] → ADP [cytosol] + Glycerol 3-phosphate [cytosol] + H+ [cytosol] + Phosphate [cytosol]. Sn-Glycerol 3-phosphate transport via ABC system (EC 3.6.3.20), encoded by NP_764660.1 or NP_764663.1. Rhea 21668, 21669; MetaNetX MNXR100320, MNXR2750.
- ATP [cytosol] + H2O [cytosol] + L-Histidine [periplasm] → ADP [cytosol] + H+ [cytosol] + L-Histidine [cytosol] + Phosphate [cytosol]. L-histidine transport via ABC system (periplasm) (EC 3.6.3.21), encoded by NP_764627.1 or NP_765580.1 or NP_765810.1. Rhea 29891, 29892; MetaNetX MNXR100644, MNXR2971.
- ATP [cytosol] + H2O [cytosol] + L-Isoleucine [periplasm] → ADP [cytosol] + H+ [cytosol] + L-Isoleucine [cytosol] + Phosphate [cytosol]. L-isoleucine transport via ABC system (periplasm), encoded by NP_765810.1. Rhea 29819, 29820; MetaNetX MNXR100821, MNXR3094.
- ATP [cytosol] + H2O [cytosol] + L-Leucine [periplasm] → ADP [cytosol] + H+ [cytosol] + L-Leucine [cytosol] + Phosphate [cytosol]. L-leucine transport via ABC system (periplasm), encoded by NP_765810.1. Rhea 29807, 29808; MetaNetX MNXR101054, MNXR3222.
- ATP [cytosol] + H2O [cytosol] + L-Lysine [periplasm] → ADP [cytosol] + H+ [cytosol] + L-Lysine [cytosol] + Phosphate [cytosol]. L-lysine transport via ABC system (periplasm) (EC 3.6.3.21), encoded by NP_764055.1 or NP_764627.1 or NP_765494.1 or NP_765580.1. Rhea 29887, 29888; MetaNetX MNXR101265, MNXR3354.
- ATP [cytosol] + H2O [cytosol] + Maltose [extracellular space] → ADP [cytosol] + H+ [cytosol] + Maltose [cytosol] + Phosphate [cytosol]. Maltose transport via ABC system (EC 3.6.3.19), encoded by NP_764662.1 or NP_764663.1. Rhea 22132, 22133; MetaNetX MNXR101362, MNXR3403.
- ATP [cytosol] + H2O [cytosol] + L-Methionine [extracellular space] → ADP [cytosol] + H+ [cytosol] + L-Methionine [cytosol] + Phosphate [cytosol]. L-methionine transport via ABC system, encoded by (NP_765875.1 and NP_765877.1) or (NP_764155.1 and NP_764156.1 and NP_764157.1). Rhea 29779, 29780; MetaNetX MNXR101489, MNXR3503.
- ATP [cytosol] + H2O [cytosol] + L Methionine S oxide [extracellular space] → ADP [cytosol] + H+ [cytosol] + Phosphate [cytosol] + L Methionine S oxide [cytosol]. L methionine S oxide transport via ABC system, encoded by NP_764155.1 and NP_764156.1 and NP_764157.1. MetaNetX MNXR101482.
- ATP [cytosol] + H2O [cytosol] + L methionine R oxide [extracellular space] → ADP [cytosol] + H+ [cytosol] + Phosphate [cytosol] + L methionine R oxide [cytosol]. L methionine R oxide transport via ABC system, encoded by NP_764155.1 and NP_764156.1 and NP_764157.1. MetaNetX MNXR101487.
- ATP [cytosol] + H2O [cytosol] + Mn2+ [extracellular space] → ADP [cytosol] + H+ [cytosol] + Mn2+ [cytosol] + Phosphate [cytosol]. Manganese transport via ABC system (EC 3.6.3.35), encoded by NP_763748.1 or (NP_764797.1 and NP_764798.1) or (NP_763960.1 and NP_763961.1 and NP_763962.1). Rhea 17365, 17366; MetaNetX MNXR101680, MNXR19986.
- ATP [cytosol] + H2O [cytosol] + Molybdate [extracellular space] → ADP [cytosol] + H+ [cytosol] + Molybdate [cytosol] + Phosphate [cytosol]. Molybdate transport via ABC system (EC 3.6.3.29), encoded by NP_764097.1 or (NP_765405.1 and NP_765406.1 and NP_765407.1). Rhea 22020, 22021; MetaNetX MNXR101689, MNXR3623.
- ATP [cytosol] + H2O [cytosol] + Nickel [periplasm] → ADP [cytosol] + H+ [cytosol] + Nickel [cytosol] + Phosphate [cytosol]. Nickel transport via ABC system (uptake, periplasm) (EC 3.6.3.24), encoded by (NP_763761.1 and NP_763763.1) or (NP_763760.1 and NP_763761.1 and NP_763763.1) or (NP_763760.1 and NP_763763.1 and NP_764618.1). Rhea 15557, 15558; MetaNetX MNXR101959, MNXR19978.
- ATP [cytosol] + H2O [cytosol] + Nickel [extracellular space] → ADP [cytosol] + H+ [cytosol] + Nickel [cytosol] + Phosphate [cytosol]. Nickel transport via ABC system (EC 3.6.3.24), encoded by NP_765810.1 or (NP_765536.1 and NP_765742.1) or (NP_763765.1 and NP_764617.1 and NP_764618.1). Rhea 15557, 15558; MetaNetX MNXR101959, MNXR19978.
- ATP [cytosol] + H2O [cytosol] + Ornithine [extracellular space] → ADP [cytosol] + H+ [cytosol] + Ornithine [cytosol] + Phosphate [cytosol]. Ornithine transport via ABC system (EC 3.6.3.21), encoded by NP_765580.1 or (NP_765546.1 and NP_765547.1 and NP_765548.1). Rhea 29883, 29884; MetaNetX MNXR102222, MNXR51005.
- ATP [cytosol] + H2O [cytosol] + 1,2-dihexadecanoyl-sn-glycerol 3-phosphate [cytosol] → ADP [cytosol] + H+ [cytosol] + Phosphate [cytosol] + 1,2-dihexadecanoyl-sn-glycerol 3-phosphate [periplasm]. Phosphatidate transport via ABC system (n-C16:0, periplasm), encoded by NP_763973.1 or NP_765105.1. MetaNetX MNXR102307, MNXR83541.
- ATP [cytosol] + H2O [cytosol] + Phosphatidylethanolamine (didodecanoyl, n-C12:0) [cytosol] → ADP [cytosol] + H+ [cytosol] + Phosphate [cytosol] + Phosphatidylethanolamine (didodecanoyl, n-C12:0) [periplasm]. Phosphatidylethanolamine transport via ABC system (n-C12:0, periplasm), encoded by NP_763973.1 or NP_765105.1 or NP_863206.1. MetaNetX MNXR102441, MNXR83593.
- ATP [cytosol] + H2O [cytosol] + Phosphatidylethanolamine (ditetradecanoyl, n-C14:0) [cytosol] → ADP [cytosol] + H+ [cytosol] + Phosphate [cytosol] + Phosphatidylethanolamine (ditetradecanoyl, n-C14:0) [periplasm]. Phosphatidylethanolamine transport via ABC system (n-C14:0, periplasm), encoded by NP_763973.1 or NP_765105.1. MetaNetX MNXR102442, MNXR83594.
- ATP [cytosol] + H2O [cytosol] + Phosphatidylethanolamine (dihexadecanoyl, n-C16:0) [cytosol] → ADP [cytosol] + H+ [cytosol] + Phosphate [cytosol] + Phosphatidylethanolamine (dihexadecanoyl, n-C16:0) [periplasm]. Phosphatidylethanolamine transport via ABC system (n-C16:0, periplasm), encoded by NP_763973.1 or NP_765105.1 or NP_863206.1. MetaNetX MNXR102444, MNXR69647.
- ATP [cytosol] + H2O [cytosol] + Phosphatidylethanolamine (dihexadec-9enoyl, n-C16:1) [cytosol] → ADP [cytosol] + H+ [cytosol] + Phosphate [cytosol] + Phosphatidylethanolamine (dihexadec-9enoyl, n-C16:1) [periplasm]. Phosphatidylethanolamine transport via ABC system (n-C16:1, periplasm), encoded by NP_763973.1 or NP_765105.1 or NP_863206.1. MetaNetX MNXR102445, MNXR83595.
- ATP [cytosol] + H2O [cytosol] + Phosphatidylethanolamine (dioctadecanoyl, n-C18:0) [cytosol] → ADP [cytosol] + H+ [cytosol] + Phosphate [cytosol] + Phosphatidylethanolamine (dioctadecanoyl, n-C18:0) [periplasm]. Phosphatidylethanolamine transport via ABC system (n-C18:0, periplasm), encoded by NP_763973.1 or NP_765105.1 or NP_863206.1. MetaNetX MNXR102450, MNXR69649.
- ATP [cytosol] + H2O [cytosol] + Phosphatidylethanolamine (dioctadec-11-enoyl, n-C18:1) [cytosol] → ADP [cytosol] + H+ [cytosol] + Phosphate [cytosol] + Phosphatidylethanolamine (dioctadec-11-enoyl, n-C18:1) [periplasm]. Phosphatidylethanolamine transport via ABC system (n-C18:1, periplasm), encoded by NP_763973.1 or NP_765105.1 or NP_863206.1. MetaNetX MNXR102459, MNXR4148.
- ATP [cytosol] + H2O [cytosol] + Phosphatidylglycerol (dihexadecanoyl, n-C16:0) [cytosol] → ADP [cytosol] + H+ [cytosol] + Phosphate [cytosol] + Phosphatidylglycerol (dihexadecanoyl, n-C16:0) [periplasm]. Phosphatidylglycerol transport via ABC system (n-C16:0, periplasm), encoded by NP_763973.1 or NP_765105.1. MetaNetX MNXR102519, MNXR69667.
- ATP [cytosol] + H2O [cytosol] + Phosphate [extracellular space] → ADP [cytosol] + H+ [cytosol] + 2 Phosphate [cytosol]. Phosphate transport via ABC system (EC 3.6.3.27), encoded by NP_764262.1 or (NP_764622.1 and NP_764623.1 and NP_764624.1 and NP_764625.1). Rhea 24440, 24441; MetaNetX MNXR102870, MNXR4293.
- ATP [cytosol] + H2O [cytosol] + L-Proline [extracellular space] → ADP [cytosol] + H+ [cytosol] + Phosphate [cytosol] + L-Proline [cytosol]. L-proline transport via ABC system, encoded by NP_763753.1 or NP_765580.1 or (NP_764057.1 and NP_764058.1) or (NP_763779.1 and NP_763780.1 and NP_765572.1 and NP_765573.1). Rhea 29815, 29816; MetaNetX MNXR103210, MNXR4453.
- ATP [cytosol] + H2O [cytosol] + L-Proline [periplasm] → ADP [cytosol] + H+ [cytosol] + Phosphate [cytosol] + L-Proline [cytosol]. L-proline transport via ABC system (periplasm), encoded by NP_765810.1. Rhea 29815, 29816; MetaNetX MNXR103210, MNXR4453.
- ATP [cytosol] + H2O [cytosol] + L-Prolinylglycine [periplasm] → ADP [cytosol] + H+ [cytosol] + Phosphate [cytosol] + L-Prolinylglycine [cytosol]. L-Prolinylglycine (Pro-Gly) transport via ABC system (periplasm), encoded by NP_763764.1 and NP_763765.1. MetaNetX MNXR103190, MNXR69791.
- ATP [cytosol] + H2O [cytosol] + Putrescine [extracellular space] → ADP [cytosol] + H+ [cytosol] + Phosphate [cytosol] + Putrescine [cytosol]. Putrescine transport via ABC system (EC 3.6.3.31), encoded by NP_763753.1 or NP_763984.1. Rhea 29995, 29996; MetaNetX MNXR103338, MNXR4519.
- ATP [cytosol] + H2O [cytosol] + Putrescine [periplasm] → ADP [cytosol] + H+ [cytosol] + Phosphate [cytosol] + Putrescine [cytosol]. Putrescine transport via ABC system (periplasm) (EC 3.6.3.31), encoded by NP_763753.1 or NP_763984.1. Rhea 29995, 29996; MetaNetX MNXR103338, MNXR4519.
- ATP [cytosol] + H2O [cytosol] + D-Ribose [extracellular space] → ADP [cytosol] + H+ [cytosol] + Phosphate [cytosol] + D-Ribose [cytosol]. D-ribose transport via ABC system (EC 3.6.3.17), encoded by NP_764553.1 or (NP_765642.1 and NP_765643.1). Rhea 29903, 29904; MetaNetX MNXR104034, MNXR69860.
- ATP [cytosol] + H2O [cytosol] + Sulfite [periplasm] → ADP [cytosol] + H+ [cytosol] + Phosphate [cytosol] + Sulfite [cytosol]. Sulfite transport via ABC system (periplasm), encoded by NP_763984.1. MetaNetX MNXR104458, MNXR84202.
- ATP [cytosol] + H2O [cytosol] + Spermidine [extracellular space] → ADP [cytosol] + H+ [cytosol] + Phosphate [cytosol] + Spermidine [cytosol]. Spermidine transport via ABC system (EC 3.6.3.31), encoded by NP_763753.1 or NP_763984.1 or (NP_764352.1 and NP_764353.1 and NP_764354.1 and NP_764355.1). Rhea 29999, 30000; MetaNetX MNXR104494, MNXR4889.
- ATP [cytosol] + H2O [cytosol] + Spermidine [periplasm] → ADP [cytosol] + H+ [cytosol] + Phosphate [cytosol] + Spermidine [cytosol]. Spermidine transport via ABC system (periplasm) (EC 3.6.3.31), encoded by NP_763753.1 or NP_763984.1. Rhea 29999, 30000; MetaNetX MNXR104494, MNXR4889.
- ATP [cytosol] + H2O [cytosol] + Sulfate [extracellular space] → ADP [cytosol] + H+ [cytosol] + Phosphate [cytosol] + Sulfate [cytosol]. Sulfate transport via ABC system (EC 3.6.3.25), encoded by NP_763984.1. Rhea 10192, 10193; MetaNetX MNXR104655, MNXR4968.
- ATP [cytosol] + H2O [cytosol] + Thiosulfate [extracellular space] → ADP [cytosol] + H+ [cytosol] + Phosphate [cytosol] + Thiosulfate [cytosol]. Thiosulfate transport via ABC system (EC 3.6.3.25), encoded by NP_763984.1. Rhea 29871, 29872; MetaNetX MNXR104964, MNXR5156.
- ATP [cytosol] + H2O [cytosol] + L-Valine [periplasm] → ADP [cytosol] + H+ [cytosol] + Phosphate [cytosol] + L-Valine [cytosol]. L-valine transport via ABC system (periplasm), encoded by NP_765810.1. Rhea 29803, 29804; MetaNetX MNXR105187, MNXR5322.
- ATP [cytosol] + H2O [cytosol] + D-Xylose [extracellular space] → ADP [cytosol] + H+ [cytosol] + Phosphate [cytosol] + D-Xylose [cytosol]. D-xylose transport via ABC system, encoded by NP_765203.1 or (NP_763764.1 and NP_764238.1). Rhea 29899, 29900; MetaNetX MNXR105268, MNXR5381.
- ATP [cytosol] + H2O [cytosol] + Zinc [extracellular space] → ADP [cytosol] + H+ [cytosol] + Phosphate [cytosol] + Zinc [cytosol]. Zinc transport via ABC system (EC 3.6.3.5), encoded by NP_763748.1 or (NP_764797.1 and NP_764798.1) or (NP_763960.1 and NP_763961.1 and NP_763962.1). Rhea 29795, 29796; MetaNetX MNXR105281, MNXR5385.
- ATP [cytosol] + H2O [cytosol] + R Acetoin [extracellular space] → ADP [cytosol] + H+ [cytosol] + Phosphate [cytosol] + R Acetoin [cytosol]. Acetoin transport via ABC system, encoded by NP_765179.1 and NP_765955.1 and NP_765960.1. MetaNetX MNXR95424.
- ATP [cytosol] + H2O [cytosol] + R Acetoin [cytosol] → ADP [cytosol] + H+ [cytosol] + Phosphate [cytosol] + R Acetoin [extracellular space]. Acetoin efflux  via ABC system, encoded by NP_765179.1 and NP_765955.1 and NP_765960.1. MetaNetX MNXR95425.
- ATP [cytosol] + Reduced glutathione [cytosol] + H2O [cytosol] → ADP [cytosol] + H+ [cytosol] + Phosphate [cytosol] + Reduced glutathione [periplasm]. Glutathione export via ABC system (cytoplasm to periplasm), encoded by NP_764011.1 or (NP_764010.1 and NP_764011.1). Rhea 29787, 29788; MetaNetX MNXR100447, MNXR83074.
- ATP [cytosol] + H2O [cytosol] + Reduced glutathione [periplasm] → ADP [cytosol] + Reduced glutathione [cytosol] + H+ [cytosol] + Phosphate [cytosol]. Reduced glutathione via ABC system (periplasm), encoded by NP_764238.1 and NP_764618.1. Rhea 29787, 29788; MetaNetX MNXR100448, MNXR83074.

Genes: NP_763764.1, NP_764235.1, NP_764238.1, NP_765179.1, NP_765955.1, NP_765960.1, NP_764615.1, NP_764618.1, NP_763765.1, NP_764660.1, NP_764662.1, NP_765494.1, NP_765580.1, NP_764627.1, NP_765810.1, NP_764057.1, NP_764058.1, NP_765809.1, NP_763779.1, NP_763780.1, NP_765572.1, NP_765573.1, NP_765808.1, NP_765203.1, NP_764328.1, NP_764329.1, NP_765348.1, NP_765349.1, NP_765350.1, NP_763984.1, NP_764011.1, NP_764010.1, NP_764236.1, NP_764237.1, NP_764239.1, NP_763649.1, NP_765095.1, NP_765096.1, NP_764663.1, NP_764055.1, NP_765875.1, NP_765877.1, NP_764155.1, NP_764156.1, NP_764157.1, NP_763748.1, NP_764797.1, NP_764798.1, NP_763960.1, NP_763961.1, NP_763962.1, NP_764097.1, NP_765405.1, NP_765406.1, NP_765407.1, NP_763761.1, NP_763763.1, NP_763760.1, NP_765536.1, NP_765742.1, NP_764617.1, NP_765546.1, NP_765547.1, NP_765548.1, NP_763973.1, NP_765105.1, NP_863206.1, NP_764262.1, NP_764622.1, NP_764623.1, NP_764624.1, NP_764625.1, NP_763753.1, NP_764553.1, NP_765642.1, NP_765643.1, NP_764352.1, NP_764353.1, NP_764354.1, NP_764355.1

Subsystem: sep02010